A biochemical reaction

## Equation
GTP + D-Glucose 1-phosphate <=> Diphosphate + GDP-glucose

## Compounds
  Diphosphate (C00013, H4P2O7)
  GTP (C00044, C10H16N5O14P3)
  D-Glucose 1-phosphate (C00103, C6H13O9P)
  GDP-glucose (C00394, C16H25N5O16P2)

## Substrate-product pairs
  D-Glucose 1-phosphate / GDP-glucose (RC00002)

## Pathways
  Starch and sucrose metabolism (map00500)
  Amino sugar and nucleotide sugar metabolism (map00520)
  Metabolic pathways (map01100)
  Biosynthesis of nucleotide sugars (map01250)

The reaction described above: GTP:alpha-D-glucose-1-phosphate guanylyltransferase
KEGG reaction R00954

## Enzymes
  glucose-1-phosphate guanylyltransferase (EC 2.7.7.34)

## Cross-references
  RHEA: 10711
